Pathway: fatty acid biosynthesis
Organism: Thermoanaerobacter pseudethanolicus (strain ATCC 33223 / 39E) (Clostridium thermohydrosulfuricum)

Class: Lipid metabolism

Member: Acyl carrier protein, gene acpP (Teth39_1286), UniProt B0K9X7
  Location: Cytoplasm
  Function: Carrier of the growing fatty acid chain in fatty acid biosynthesis.
  Evidence for the pathway: by sequence model
